Sphingolipid metabolism
A novel role for DGATs in cancer. María José Hernández-Corbacho, et al. Adv Biol Regul. ;72:89-101. PMC6488436, F1

Ceramide is the hub of the sphingolipid metabolism and can be synthesized by several pathways. Ceramide can be generated by the de novo pathway (green box) from the condensation of serine and palmitoyl-CoA to generate 3-ketodihydrosphingosine, which is then reduced to dihydrosphingosine and further N-acylated to form dihydroceramide by (dihydro)ceramide synthases (CerS). Dihydroceramide desaturase (DES) then forms ceramide.Ceramide can be hydrolyzed to sphingosine and then re-acylated back to ceramide in the salvage/recycling pathway (purple box) or phosphorylated to sphingosine-1-phosphate by sphingosine kinase (SK).Ceramide can be also modified to form more complex sphingolipids (yellow box) such as ceramide-1-phosphate, sphingomyelin, hexosylceramdies (glucosylceramide and galactosylceramide) and O-acylceramides. Serine palmitoyltransferase (SPT); 3-ketodihydrosphingosine reductase (KDHR); ceramidase (CDase); sphingosine kinase (SK); sphingosine-1-phosphate phosphatases (SPP); ceramide kinase (CERK); ceramide-1-phosphate phosphatase (C1PP) sphingomyelinases (SMase); sphingomyelin synthase (SMS); glucosylceramide synthase (GCS); glucosylceramidase (GCase); ceramide galactosyltransferase (CGT); galactosylceramidase; fatty acyl-CoA synthase (ACSL); acyl-CoA:diacylglycerol acyltransferase (DGAT2)

Candidate Homo sapiens genes, from OCR of the figure and alias matching: GALC, SMS, CERK, CERS1, CERS6, CERS5, CERS3, CERS2, CERS4, DES
